SynGO synapse annotation of Rabac1
GO-CAM causal activity model. Organism: Rattus norvegicus.
Rationale: Immunocytochemistry shows localisation of PRA1 with Piccolo and Synaptotagmin puncta in hippocampal neurons. Brain fractionation shows that RABAC1 (PRA1) are present in synaptosomes (synaptic plasma membranes, synaptic supernatant, and pellet following Triton X-100 extraction of extracted synaptic plasma membrane fractions).. Experimental description: The isolation of synaptosome, synaptic plasma membrane, and synaptic junctional preparations was performed as described (Cases-Langhoff et al., 1996). The Cases-Langhoff study was done on rat.
Gene products: Rabac1

Annotated activities:
1. activity of Rabac1 [cell fractionation, cell-based assay, immunodetection assay, qualitative western immunoblotting, wide-field fluorescence microscopy: PMID 10707984]
   occurs in: synapse (part of hippocampal formation) [PMID 10707984]